A compound

Properties:
Formula: C17H17NO2
Exact mass: 267.1259
Mol weight: 267.3224

The compound described above: Assoanine
KEGG compound C12235

Cross-references:
PubChem: 14380
ChEBI: 31241
NIKKAJI: J594.397C
